MNXR197417: reaction in the MetaNetX namespace

Reaction: (2Z,4E)-2-hydroxy-6-oxo-6-sulfonatohexa-2,4-dienoate + H2O = (2Z,4E)-2-hydroxyhexa-2,4-dienedioate + 2 H(+) + sulfite
Mass and charge balanced.
Compounds:
- (2Z,4E)-2-hydroxy-6-oxo-6-sulfonatohexa-2,4-dienoate (MNXM1368208; metacycM:CPD-17586), C6H4O7S, charge -2, SMILES O=C([O-])/C(O)=C/C=C/C(=O)S(=O)(=O)[O-]
- H2O (WATER; mnx:WATER), H2O, charge 0, SMILES [H]O[H]
- (2Z,4E)-2-hydroxyhexa-2,4-dienedioate (MNXM1371231; chebi:28080), C6H4O5, charge -2, SMILES O=C([O-])/C=C/C=C(\O)C(=O)[O-]
- H(+) (MNXM1; mnx:PROTON), H, charge 1, SMILES [H+]
- sulfite (MNXM726339; chebi:17359), O3S, charge -2, SMILES O=S([O-])[O-]

The same reaction in each source database:
- MetaCyc 3SC23OSPON-RXN: (2Z,4E)-2-hydroxy-6-oxo-6-sulfonatohexa-2,4-dienoate + H2O => (2Z,4E)-2-hydroxyhexa-2,4-dienedioate + sulfite + 2 H+
